Pathway: L-kynurenine degradation
Organism: Burkholderia pseudomallei (strain 1710b)

Class: Amino-acid degradation

Sub-pathway: L-alanine and anthranilate from L-kynurenine
Step 1 of 1: Kynureninase, gene kynU (BURPS1710b_1054), UniProt Q3JVD7, EC 3.7.1.3
  L-kynurenine + H2O = anthranilate + L-alanine + H(+) [RHEA:16813]
  3-hydroxy-L-kynurenine + H2O = 3-hydroxyanthranilate + L-alanine + H(+) [RHEA:25143]
  Cofactors: pyridoxal 5'-phosphate
  Evidence for the pathway: by sequence model
